Left ventricular noncompaction: a disorder with genotypic and phenotypic heterogeneity—a narrative review
Left ventricular noncompaction: a disorder with genotypic and phenotypic heterogeneity—a narrative review. Keiichi Hirono, et al. Cardiovasc Diagn Ther. 2022 Aug;12(4):495-515. PMC9412206, F1

Schema of the formation (upper) and pathway (left lower) of ventricular trabeculation and compaction. The interactive regulation of endocardial, myocardial, and epicardial signaling networks is crucial to the ventricular trabeculation and compaction. BMP, bone morphogenetic protein; BMPR, bone morphogenetic protein receptor; TET, ten-eleven translocation; RA retinoic acid.

Text mining of the figure suggests these Homo sapiens genes: JARID2, FKBP1A, NRG1, ADAMTS1, NOTCH2, BMP10, ERBB4, ERBB2, MIB1, NUMB, NUMBL, NPPA, ETV1, TBX5, SLIT2, SEMA3A, IRX3, HEY2, TBX20, PRDM16, YY1, INO80, COL15A1, EPOR, RARA, EPO
